Activation of kainate receptors upon glutamate binding

Organism: Homo sapiens
Source: Reactome R-HSA-451326; GO: chemical synaptic transmission (GO:0007268)

Parent pathway: Neurotransmitter receptors and postsynaptic signal transmission
Contains the pathways:
- Ionotropic activity of kainate receptors
- Presynaptic function of Kainate receptors

Kainate receptors are found both in the presynaptc terminals and the postsynaptic neurons.
Kainate receptor activation could lead to either ionotropic activity (influx of Ca2+ or Na+ and K+) in the postsynaptic neuron or coupling of the receptor with G proteins in the presynaptic and the postsynaptic neurons.
Kainate receptors are tetramers made from subunits GRIK1-5 or GluR5-7 and KA1-2. Activation of kainate receptors made from GRIK1 or KA2 release Ca2+ from the intracellular stores in a G protein-dependent manner. The G protein involved in this process is sensitive to pertussis toxin.
Evidence (PubMed): 18793656

Genes (sub-pathways included) (30): CALM1, DLG1, DLG3, DLG4, GNB1, GNB2, GNB3, GNB4, GNB5, GNG10, GNG11, GNG12, GNG13, GNG2, GNG3, GNG4, GNG5, GNG7, GNG8, GNGT1, GNGT2, GRIK1, GRIK2, GRIK3, GRIK4, GRIK5, NCALD, PLCB1, PLCB2, PLCB3